Compound: 5-Aminopentanamide
KEGG compound C00990

## Properties
Formula: C5H12N2O
Exact mass: 116.0950
Mol weight: 116.16

## Reactions
L-Lysine + Oxygen <=> 5-Aminopentanamide + CO2 + H2O (R00449, EC 1.13.12.2)
5-Aminopentanamide + H2O <=> 5-Aminopentanoate + Ammonia (R02273, EC 3.5.1.30)

## Pathways
Lysine degradation (map00310)
Metabolic pathways (map01100)
Microbial metabolism in diverse environments (map01120)

## Modules
Lysine degradation, bacteria, L-lysine => glutarate => succinate/acetyl-CoA (M00957)

## Cross-references
PubChem: 4236
NIKKAJI: J38.134I
